# PTK6 (protein tyrosine kinase 6)

Organism: Homo sapiens
Source: PhosphoSitePlus kinase-substrate dataset
Notation: residue and position, then seven residues on each side, with modifiable residues in lower case

Substrates (10):
- ETV4 (ETS variant transcription factor 4): Y392 KNRPAMNyDKLSRSL in Ets (in vivo)
- ARAP1 (ArfGAP with RhoGAP domain, ankyrin repeat and PH domain 1): Y231 PEFDDsDyDEVPEEG (in vivo)
- BCAR1 (BCAR1 scaffold protein, Cas family member): Y165 PSPATDLyQVPPGPG (in vivo and in vitro); Y664 EGGWMEDyDyVHLQG in CAS_C (in vivo and in vitro)
- ARHGAP5 (Rho GTPase activating protein 5): Y1109 kGysDEIyVVPDDsQ in RhoGAP_pG1_pG2 (in vivo and in vitro)
- AKT1 (AKT serine/threonine kinase 1): Y326 EVLEDNDyGRAVDWW in Pkinase (in vivo and in vitro); Y315 tFCGtPEyLAPEVLE in Pkinase (in vivo and in vitro)
- PTK6 (protein tyrosine kinase 6): Y447 RLSSFtsyENPT___ (in vitro); Y342 RLIKEDVyLsHDHNI in PK_Tyr_Ser-Thr (in vitro)
- STAT5B (signal transducer and activator of transcription 5B): Y699 tAkAVDGyVkPQIkQ (in vivo and in vitro)
- CTNNB1 (catenin beta 1): Y142 AVVNLINyQDDAELA (in vitro); Y331 LVNIMRTytyEkLLW (in vitro); Y64 VDTsQVLyEWEQGFS (in vitro); Y333 NIMRTytyEkLLWTT (in vitro); Y64 VDTsQVLyEWEQGFS (in vivo, mouse kinase)
- PXN (paxillin): Y118 VGEEEHVysFPNKQK in Paxillin (in vivo); Y31 FLSEETPySyPTGNH (in vivo)
- STAP2 (signal transducing adaptor family member 2): Y250 PFLLDEDyEKVLGyV (in vivo)
